GSAP (Homo sapiens): relations recorded in Comparative Toxicogenomics Database
Gene-to-gene relations here were derived automatically, often by joining two papers through a shared chemical. They need not mean that one gene acts on the other.

GSAP has its expression controlled by NOG [PMID 27188386]; TGFB1 [PMID 30165855].
GSAP is affected by (-)-epigallocatechin 3-gallate [PMID 22079256]; 17beta-estradiol [PMID 25321415, 30165855]; 2,3,7,8-tetrachlorodibenzodioxine [PMID 20106945, 21632981]; Resveratrol [PMID 23557933]; aflatoxin B1 [PMID 30157460]; all-trans-retinoic acid [PMID 15894607, 21934132]; aristolochic acid A [PMID 33212167]; benzo[a]pyrene [PMID 27901495]; bis(2-ethylhexyl) phthalate [PMID 31163220]; bisphenol A [PMID 20170705, 31601247]; butanal [PMID 26079696]; cisplatin [PMID 27392435, 27594783]; cobalt dichloride [PMID 19376846]; cyclosporin A [PMID 25562108, 27989131]; diallyl trisulfide [PMID 34995734]; dicrotophos [PMID 28302478]; dorsomorphin [PMID 27188386]; doxorubicin [PMID 29803840]; formaldehyde [PMID 23649840]; fulvestrant [PMID 31601247]; leflunomide [PMID 28988120]; methylmercury chloride [PMID 28001369]; paracetamol [PMID 21420995]; potassium chromate [PMID 22079256]; sunitinib [PMID 31533062].
GSAP is affected by testosterone [PMID 33359661]; trichostatin A [PMID 24935251]; urethane [PMID 28818685]; valproic acid [PMID 23179753, 24935251, 25979313, 26272509, 27188386, 29154799]; vorinostat [PMID 26272509, 27188386].